Relations of Homo sapiens OTOS in Comparative Toxicogenomics Database, through Pathway Commons

OTOS is affected by benzo[a]pyrene [PMID 27901495]; lead(0) [PMID 19921347]; valproic acid [PMID 29154799].